Equation: (9Z,12Z)-hexadecadienoyl-CoA + AH2 + O2 = (9Z,12Z,15Z)-hexadecatrienoyl-CoA + A + 2 H2O
Left side:
- (9Z,12Z)-hexadecadienoyl-CoA [(9Z,12Z)-hexadecadienoyl-CoA(4−)]: CHEBI:76552; formula C37H58N7O17P3S, charge -4; SMILES CCC/C=C\C/C=C\CCCCCCCC(=O)SCCNC(=O)CCNC(=O)[C@H](O)C(C)(C)COP(=O)([O-])OP(=O)([O-])OC[C@H]1O[C@@H](n2cnc3c(N)ncnc32)[C@H](O)[C@@H]1OP(=O)([O-])[O-]
- AH2 [hydrogen donor]: CHEBI:17499; formula H2R, charge 0; SMILES [H]*[H]
- O2 [dioxygen]: CHEBI:15379; formula O2, charge 0; SMILES O=O
Right side:
- (9Z,12Z,15Z)-hexadecatrienoyl-CoA [(9Z,12Z)-hexadeca-9,12,15-trienoyl-CoA(4−)]: CHEBI:85914; formula C37H56N7O17P3S, charge -4; SMILES C=CC/C=C\C/C=C\CCCCCCCC(=O)SCCNC(=O)CCNC(=O)[C@H](O)C(C)(C)COP(=O)([O-])OP(=O)([O-])OC[C@H]1O[C@@H](n2cnc3c(N)ncnc32)[C@H](O)[C@@H]1OP(=O)([O-])[O-]
- A [hydrogen acceptor]: CHEBI:13193; formula R, charge 0; SMILES *
- 2 x H2O [water]: CHEBI:15377; formula H2O, charge 0; SMILES O
Reaction SMILES (left to right): CCC/C=C\C/C=C\CCCCCCCC(=O)SCCNC(=O)CCNC(=O)[C@H](O)C(C)(C)COP(=O)([O-])OP(=O)([O-])OC[C@H]1O[C@@H](N2C=NC3=C2N=CN=C3N)[C@H](O)[C@@H]1OP(=O)([O-])[O-].[H]*[H].O=O>>C=CC/C=C\C/C=C\CCCCCCCC(=O)SCCNC(=O)CCNC(=O)[C@H](O)C(C)(C)COP(=O)([O-])OP(=O)([O-])OC[C@H]1O[C@@H](N2C=NC3=C2N=CN=C3N)[C@H](O)[C@@H]1OP(=O)([O-])[O-].*.[H]O[H].[H]O[H]
Status: approved, chemically balanced.

Enzymes curated in Swiss-Prot (1 proteins, 1 organisms):
- Sorghum bicolor (Sorghum) (Sorghum vulgare): DES3 (Q594P3; experimental; PMID:17178719)

Literature: PMID:17178719

Enzyme classification: EC 1.14.19.13, acyl-CoA 15-desaturase
Rhea entry RHEA:37599.
